PDR1 (SGD:S000002981)
Organism: Saccharomyces cerevisiae S288C
Type: Gene Ontology causal activity model

Annotated activities:
- PDR1 has DNA-binding transcription activator activity, RNA polymerase II-specific [mutant phenotype: PMID 8798494]
- PDR1 acts in positive regulation of transcription by RNA polymerase II (part of cellular response to xenobiotic stimulus; input PDR5) [mutant phenotype: PMID 8798494]
- PDR1 acts in positive regulation of transcription by RNA polymerase II (part of cellular response to xenobiotic stimulus; input PDR10) [mutant phenotype: PMID 9428726]
- PDR1 acts in positive regulation of transcription by RNA polymerase II (part of cellular response to xenobiotic stimulus; input PDR15) [mutant phenotype: PMID 9428726]
- PDR1 acts in positive regulation of cellular response to drug (input SNQ2) [mutant phenotype: PMID 9767597]
- PDR1 acts in positive regulation of cellular response to drug [genetic interaction: PMID 8078477]
- PDR1 has zinc ion binding [automatically integrated combinatorial: PMID 30358795]
Other statements:
- PDR1 (located in cytosol) [direct assay: PMID 22932476]
- PDR1 (located in nucleus) [direct assay: PMID 11136452]